Folic Acid (part 37 of 43)
Mus musculus, Comparative Toxicogenomics Database, MeSH D005492

- [1,2-Dimethylhydrazine co-treated with Folic Acid] results in decreased expression of SYNCRIP mRNA (PMID 22206623)
- [Methionine deficiency co-treated with Choline deficiency co-treated with Folic Acid deficiency] results in decreased methylation of and results in increased expression of SYNCRIP (PMID 20938992)
- [Methionine deficiency co-treated with Choline deficiency co-treated with Folic Acid deficiency] results in decreased methylation of SYNCRIP gene (PMID 20938992)
- [Methionine deficiency co-treated with Choline deficiency co-treated with Folic Acid deficiency] results in increased expression of SYNCRIP mRNA (PMID 20938992)
- [Methionine deficiency co-treated with Choline deficiency co-treated with Folic Acid deficiency] results in decreased methylation of and results in increased expression of SYNGR1 (PMID 20938992)
- [Methionine deficiency co-treated with Choline deficiency co-treated with Folic Acid deficiency] results in decreased methylation of SYNGR1 gene (PMID 20938992)
- [Methionine deficiency co-treated with Choline deficiency co-treated with Folic Acid deficiency] results in increased expression of SYNGR1 mRNA (PMID 20938992)
- [1,2-Dimethylhydrazine co-treated with Folic Acid] results in increased expression of SYNGR2 mRNA (PMID 22206623)
- Folic Acid inhibits the reaction [1,2-Dimethylhydrazine results in decreased expression of SYNGR3 mRNA] (PMID 22206623)
- [1,2-Dimethylhydrazine co-treated with Folic Acid] results in decreased expression of SYNJ2BP mRNA (PMID 22206623)
- [Methionine deficiency co-treated with Choline deficiency co-treated with Folic Acid deficiency] results in increased expression of SYNM mRNA (PMID 20938992)
- [Methionine deficiency co-treated with Choline deficiency co-treated with Folic Acid deficiency] results in increased expression of SYNPO mRNA (PMID 20938992)
- [1,2-Dimethylhydrazine co-treated with Folic Acid] results in increased expression of SYNRG mRNA (PMID 22206623)
- [Methionine deficiency co-treated with Choline deficiency co-treated with Folic Acid deficiency] results in decreased methylation of SYP gene (PMID 20938992)
- [Methionine deficiency co-treated with Choline deficiency co-treated with Folic Acid deficiency] results in decreased methylation of SYPL2 gene (PMID 20938992)
- [1,2-Dimethylhydrazine co-treated with Folic Acid] results in decreased expression of SYS1 mRNA (PMID 22206623)
- [Methionine deficiency co-treated with Choline deficiency co-treated with Folic Acid deficiency] results in increased expression of SYT12 mRNA (PMID 20938992)
- [1,2-Dimethylhydrazine co-treated with Folic Acid] results in increased expression of SYT13 mRNA (PMID 22206623)
- [Methionine deficiency co-treated with Choline deficiency co-treated with Folic Acid deficiency] results in increased methylation of SYT7 gene (PMID 20938992)
- [Methionine deficiency co-treated with Choline deficiency co-treated with Folic Acid deficiency] results in increased expression of SYT9 mRNA (PMID 20938992)
- [Methionine deficiency co-treated with Choline deficiency co-treated with Folic Acid deficiency] results in increased expression of SYTL2 mRNA (PMID 20938992)
- [1,2-Dimethylhydrazine co-treated with Folic Acid] results in increased expression of SYVN1 mRNA (PMID 22206623)
- [Methionine deficiency co-treated with Choline deficiency co-treated with Folic Acid deficiency] results in increased methylation of SYVN1 gene (PMID 20938992)
- [Methionine deficiency co-treated with Choline deficiency co-treated with Folic Acid deficiency] results in decreased methylation of T gene (PMID 20938992)
- [1,2-Dimethylhydrazine co-treated with Folic Acid] results in decreased expression of TAB3 mRNA (PMID 22206623)
- [1,2-Dimethylhydrazine co-treated with Folic Acid] results in increased expression of TAC1 mRNA (PMID 22206623)
- [Methionine deficiency co-treated with Choline deficiency co-treated with Folic Acid deficiency] results in increased expression of TAC4 mRNA (PMID 20938992)
- [Methionine deficiency co-treated with Choline deficiency co-treated with Folic Acid deficiency] results in increased methylation of TACC3 gene (PMID 20938992)
- [Methionine deficiency co-treated with Choline deficiency co-treated with Folic Acid deficiency] results in increased expression of TACSTD2 mRNA (PMID 20938992)
- [1,2-Dimethylhydrazine co-treated with Folic Acid] results in decreased expression of TADA1 mRNA (PMID 22206623)
- Folic Acid inhibits the reaction [1,2-Dimethylhydrazine results in increased expression of TADA3 mRNA] (PMID 22206623)
- [Methionine deficiency co-treated with Choline deficiency co-treated with Folic Acid deficiency] results in decreased methylation of TAF1 gene (PMID 20938992)
- [1,2-Dimethylhydrazine co-treated with Folic Acid] results in decreased expression of TAF10 mRNA (PMID 22206623)
- [1,2-Dimethylhydrazine co-treated with Folic Acid] results in decreased expression of TAF11 mRNA (PMID 22206623)
- [1,2-Dimethylhydrazine co-treated with Folic Acid] results in decreased expression of TAF12 mRNA (PMID 22206623)
- [Methionine deficiency co-treated with Choline deficiency co-treated with Folic Acid deficiency] results in increased expression of TAF1C mRNA (PMID 20938992)
- [Methionine deficiency co-treated with Choline deficiency co-treated with Folic Acid deficiency] results in increased methylation of TAF1C gene (PMID 20938992)
- [Methionine deficiency co-treated with Choline deficiency co-treated with Folic Acid deficiency] results in decreased methylation of TAF6L gene (PMID 20938992)
- [Methionine deficiency co-treated with Choline deficiency co-treated with Folic Acid deficiency] results in increased methylation of TAF9B gene (PMID 20938992)
- [1,2-Dimethylhydrazine co-treated with Folic Acid] results in increased expression of TAGLN mRNA (PMID 22206623)
- [Methionine deficiency co-treated with Choline deficiency co-treated with Folic Acid deficiency] results in increased expression of TAGLN mRNA (PMID 20938992)
- [1,2-Dimethylhydrazine co-treated with Folic Acid] results in decreased expression of TAGLN2 mRNA (PMID 22206623)
- [Methionine deficiency co-treated with Choline deficiency co-treated with Folic Acid deficiency] results in decreased methylation of and results in increased expression of TAGLN2 (PMID 20938992)
- [Methionine deficiency co-treated with Choline deficiency co-treated with Folic Acid deficiency] results in decreased methylation of TAGLN2 gene (PMID 20938992)
- [Methionine deficiency co-treated with Choline deficiency co-treated with Folic Acid deficiency] results in increased expression of TAGLN2 mRNA (PMID 20938992)
- [1,2-Dimethylhydrazine co-treated with Folic Acid] results in decreased expression of TALDO1 mRNA (PMID 22206623)
- [1,2-Dimethylhydrazine co-treated with Folic Acid] results in decreased expression of TAMM41 mRNA (PMID 22206623)
- [Methionine deficiency co-treated with Choline deficiency co-treated with Folic Acid deficiency] results in decreased methylation of TAOK1 gene (PMID 20938992)
- [Methionine deficiency co-treated with Choline deficiency co-treated with Folic Acid deficiency] results in increased methylation of TAP2 gene (PMID 20938992)
- [1,2-Dimethylhydrazine co-treated with Folic Acid] results in decreased expression of TAPBP mRNA (PMID 22206623)
- [Methionine deficiency co-treated with Choline deficiency co-treated with Folic Acid deficiency] results in decreased methylation of TAPBP gene (PMID 20938992)
- [1,2-Dimethylhydrazine co-treated with Folic Acid] results in decreased expression of TAPBPL mRNA (PMID 22206623)
- [Methionine deficiency co-treated with Choline deficiency co-treated with Folic Acid deficiency] results in decreased methylation of TAPT1 gene (PMID 20938992)
- Folic Acid inhibits the reaction [1,2-Dimethylhydrazine results in increased expression of TARS2 mRNA] (PMID 22206623)
- [Methionine deficiency co-treated with Choline deficiency co-treated with Folic Acid deficiency] results in decreased expression of TARS3 mRNA (PMID 20938992)
- [1,2-Dimethylhydrazine co-treated with Folic Acid] results in decreased expression of TAT mRNA (PMID 22206623)
- [1,2-Dimethylhydrazine co-treated with Folic Acid] results in decreased expression of TAX1BP1 mRNA (PMID 22206623)
- [1,2-Dimethylhydrazine co-treated with Folic Acid] results in decreased expression of TAX1BP3 mRNA (PMID 22206623)
- [Methionine deficiency co-treated with Choline deficiency co-treated with Folic Acid deficiency] results in increased expression of TBC1D1 mRNA (PMID 20938992)
- Folic Acid inhibits the reaction [1,2-Dimethylhydrazine results in increased expression of TBC1D10A mRNA] (PMID 22206623)
- [Methionine deficiency co-treated with Choline deficiency co-treated with Folic Acid deficiency] results in decreased methylation of TBC1D10A gene (PMID 20938992)
- [1,2-Dimethylhydrazine co-treated with Folic Acid] results in decreased expression of TBC1D10B mRNA (PMID 22206623)
- [Methionine deficiency co-treated with Choline deficiency co-treated with Folic Acid deficiency] results in decreased methylation of TBC1D12 gene (PMID 20938992)
- [1,2-Dimethylhydrazine co-treated with Folic Acid] results in decreased expression of TBC1D13 mRNA (PMID 22206623)
- [1,2-Dimethylhydrazine co-treated with Folic Acid] results in decreased expression of TBC1D15 mRNA (PMID 22206623)
- Folic Acid inhibits the reaction [1,2-Dimethylhydrazine results in increased expression of TBC1D17 mRNA] (PMID 22206623)
- [1,2-Dimethylhydrazine co-treated with Folic Acid] results in decreased expression of TBC1D2 mRNA (PMID 22206623)
- [Methionine deficiency co-treated with Choline deficiency co-treated with Folic Acid deficiency] results in increased methylation of TBC1D2 gene (PMID 20938992)
- [1,2-Dimethylhydrazine co-treated with Folic Acid] results in decreased expression of TBC1D22B mRNA (PMID 22206623)
- Folic Acid inhibits the reaction [1,2-Dimethylhydrazine results in decreased expression of TBC1D23 mRNA] (PMID 22206623)
- [Methionine deficiency co-treated with Choline deficiency co-treated with Folic Acid deficiency] results in increased methylation of TBC1D24 gene (PMID 20938992)
- [1,2-Dimethylhydrazine co-treated with Folic Acid] results in decreased expression of TBC1D25 mRNA (PMID 22206623)
- [1,2-Dimethylhydrazine co-treated with Folic Acid] results in increased expression of TBC1D2B mRNA (PMID 22206623)
- [Methionine deficiency co-treated with Choline deficiency co-treated with Folic Acid deficiency] results in increased expression of TBC1D31 mRNA (PMID 20938992)
- [Methionine deficiency co-treated with Choline deficiency co-treated with Folic Acid deficiency] results in increased methylation of TBC1D5 gene (PMID 20938992)
- [Methionine deficiency co-treated with Choline deficiency co-treated with Folic Acid deficiency] results in increased methylation of TBC1D9 gene (PMID 20938992)
- [1,2-Dimethylhydrazine co-treated with Folic Acid] results in increased expression of TBC1D9B mRNA (PMID 22206623)
- [1,2-Dimethylhydrazine co-treated with Folic Acid] results in decreased expression of TBCA mRNA (PMID 22206623)
- [1,2-Dimethylhydrazine co-treated with Folic Acid] results in decreased expression of TBCB mRNA (PMID 22206623)
- [Methionine deficiency co-treated with Choline deficiency co-treated with Folic Acid deficiency] results in increased methylation of TBCB gene (PMID 20938992)
- [1,2-Dimethylhydrazine co-treated with Folic Acid] results in decreased expression of TBCC mRNA (PMID 22206623)
- [Methionine deficiency co-treated with Choline deficiency co-treated with Folic Acid deficiency] results in increased methylation of TBCC gene (PMID 20938992)
- [1,2-Dimethylhydrazine co-treated with Folic Acid] results in decreased expression of TBCCD1 mRNA (PMID 22206623)
- [1,2-Dimethylhydrazine co-treated with Folic Acid] results in decreased expression of TBCD mRNA (PMID 22206623)
- Folic Acid inhibits the reaction [1,2-Dimethylhydrazine results in increased expression of TBK1 mRNA] (PMID 22206623)
- Folic Acid inhibits the reaction [1,2-Dimethylhydrazine results in decreased expression of TBPL1 mRNA] (PMID 22206623)
- Folic Acid inhibits the reaction [1,2-Dimethylhydrazine results in increased expression of TBRG4 mRNA] (PMID 22206623)
- [Methionine deficiency co-treated with Choline deficiency co-treated with Folic Acid deficiency] results in increased expression of TBX1 mRNA (PMID 20938992)
- [Methionine deficiency co-treated with Choline deficiency co-treated with Folic Acid deficiency] results in increased methylation of TBX2 gene (PMID 20938992)
- [Methionine deficiency co-treated with Choline deficiency co-treated with Folic Acid deficiency] results in increased methylation of TBX20 gene (PMID 20938992)
- [1,2-Dimethylhydrazine co-treated with Folic Acid] results in decreased expression of TBX3 mRNA (PMID 22206623)
- [Methionine deficiency co-treated with Choline deficiency co-treated with Folic Acid deficiency] results in increased expression of TBXAS1 mRNA (PMID 20938992)
- [1,2-Dimethylhydrazine co-treated with Folic Acid] results in decreased expression of TCEA1 mRNA (PMID 22206623)
- [Methionine deficiency co-treated with Choline deficiency co-treated with Folic Acid deficiency] results in decreased methylation of and results in increased expression of TCEA2 (PMID 20938992)
- [Methionine deficiency co-treated with Choline deficiency co-treated with Folic Acid deficiency] results in decreased methylation of TCEA2 gene (PMID 20938992)
- [Methionine deficiency co-treated with Choline deficiency co-treated with Folic Acid deficiency] results in increased expression of TCEA2 mRNA (PMID 20938992)
- Folic Acid inhibits the reaction [1,2-Dimethylhydrazine results in increased expression of TCEA3 mRNA] (PMID 22206623)
- [1,2-Dimethylhydrazine co-treated with Folic Acid] results in increased expression of TCEAL3 mRNA (PMID 22206623)
- [Methionine deficiency co-treated with Choline deficiency co-treated with Folic Acid deficiency] results in increased expression of TCEAL8 mRNA (PMID 20938992)
- [Methionine deficiency co-treated with Choline deficiency co-treated with Folic Acid deficiency] results in increased expression of TCEAL9 mRNA (PMID 20938992)
- [Methionine deficiency co-treated with Choline deficiency co-treated with Folic Acid deficiency] results in increased methylation of TCERG1 gene (PMID 20938992)
- [1,2-Dimethylhydrazine co-treated with Folic Acid] results in decreased expression of TCF12 mRNA (PMID 22206623)
- [Folic Acid co-treated with sodium arsenite] results in increased methylation of TCF12 mRNA (PMID 22959928)
- [Methionine deficiency co-treated with Choline deficiency co-treated with Folic Acid deficiency] results in decreased methylation of and results in increased expression of TCF21 (PMID 20938992)
- [Methionine deficiency co-treated with Choline deficiency co-treated with Folic Acid deficiency] results in decreased methylation of TCF21 gene (PMID 20938992)
- [Methionine deficiency co-treated with Choline deficiency co-treated with Folic Acid deficiency] results in increased expression of TCF21 mRNA (PMID 20938992)
- [Methionine deficiency co-treated with Choline deficiency co-treated with Folic Acid deficiency] results in increased expression of TCF23 mRNA (PMID 20938992)
- [1,2-Dimethylhydrazine co-treated with Folic Acid] results in decreased expression of TCF25 mRNA (PMID 22206623)
- [Methionine deficiency co-treated with Choline deficiency co-treated with Folic Acid deficiency] results in increased methylation of TCF7 gene (PMID 20938992)
- [Methionine deficiency co-treated with Choline deficiency co-treated with Folic Acid deficiency] results in decreased expression of TCF7L2 mRNA (PMID 20938992)
- [Methionine deficiency co-treated with Choline deficiency co-treated with Folic Acid deficiency] results in decreased methylation of TCF7L2 gene (PMID 20938992)
- [Methionine deficiency co-treated with Choline deficiency co-treated with Folic Acid deficiency] results in increased methylation of TCFAP2B gene (PMID 20938992)
- [1,2-Dimethylhydrazine co-treated with Folic Acid] results in decreased expression of TCIM mRNA (PMID 22206623)
- Folic Acid inhibits the reaction [1,2-Dimethylhydrazine results in increased expression of TCIRG1 mRNA] (PMID 22206623)
- [1,2-Dimethylhydrazine co-treated with Folic Acid] results in increased expression of TCN2 mRNA (PMID 22206623)
- [1,2-Dimethylhydrazine co-treated with Folic Acid] results in decreased expression of TCP1 mRNA (PMID 22206623)
- [Methionine deficiency co-treated with Choline deficiency co-treated with Folic Acid deficiency] results in decreased expression of TCP10C mRNA (PMID 20938992)
- [Methionine deficiency co-treated with Choline deficiency co-treated with Folic Acid deficiency] results in increased expression of TCP11L1 mRNA (PMID 20938992)
- [1,2-Dimethylhydrazine co-treated with Folic Acid] results in decreased expression of TDP2 mRNA (PMID 22206623)
- [1,2-Dimethylhydrazine co-treated with Folic Acid] results in decreased expression of TDRD7 mRNA (PMID 22206623)
- [Methionine deficiency co-treated with Choline deficiency co-treated with Folic Acid deficiency] results in decreased methylation of TEAD1 gene (PMID 20938992)
- [Methionine deficiency co-treated with Choline deficiency co-treated with Folic Acid deficiency] results in decreased methylation of TEAD3 gene (PMID 20938992)
- [1,2-Dimethylhydrazine co-treated with Folic Acid] results in decreased expression of TECR mRNA (PMID 22206623)
- [Methionine deficiency co-treated with Choline deficiency co-treated with Folic Acid deficiency] results in decreased methylation of TEF gene (PMID 20938992)
- [Methionine deficiency co-treated with Choline deficiency co-treated with Folic Acid deficiency] results in decreased expression of TENM3 mRNA (PMID 20938992)
- [Methionine deficiency co-treated with Choline deficiency co-treated with Folic Acid deficiency] results in increased methylation of TENM3 gene (PMID 20938992)
- [Methionine deficiency co-treated with Choline deficiency co-treated with Folic Acid deficiency] results in decreased methylation of and results in increased expression of TENM4 (PMID 20938992)
- [Methionine deficiency co-treated with Choline deficiency co-treated with Folic Acid deficiency] results in increased expression of TENM4 mRNA (PMID 20938992)
- [Methionine deficiency co-treated with Choline deficiency co-treated with Folic Acid deficiency] results in increased methylation of TENM4 gene (PMID 20938992)
- [1,2-Dimethylhydrazine co-treated with Folic Acid] results in decreased expression of TENT4A mRNA (PMID 22206623)
- [1,2-Dimethylhydrazine co-treated with Folic Acid] results in increased expression of TENT4B mRNA (PMID 22206623)
- [1,2-Dimethylhydrazine co-treated with Folic Acid] results in decreased expression of TENT5A mRNA (PMID 22206623)
- [Methionine deficiency co-treated with Choline deficiency co-treated with Folic Acid deficiency] results in increased expression of TERA mRNA (PMID 20938992)
- [1,2-Dimethylhydrazine co-treated with Folic Acid] results in increased expression of TERF1 mRNA (PMID 22206623)
- [Methionine deficiency co-treated with Choline deficiency co-treated with Folic Acid deficiency] results in decreased methylation of TERF2IP gene (PMID 20938992)
- Folic Acid inhibits the reaction [1,2-Dimethylhydrazine results in decreased expression of TES mRNA] (PMID 22206623)
- [Methionine deficiency co-treated with Choline deficiency co-treated with Folic Acid deficiency] results in increased expression of TESC mRNA (PMID 20938992)
- [1,2-Dimethylhydrazine co-treated with Folic Acid] results in decreased expression of TESK1 mRNA (PMID 22206623)
- [Methionine deficiency co-treated with Choline deficiency co-treated with Folic Acid deficiency] results in decreased expression of TESK2 mRNA (PMID 20938992)
- [Methionine deficiency co-treated with Choline deficiency co-treated with Folic Acid deficiency] results in decreased expression of TESMIN mRNA (PMID 20938992)
- [1,2-Dimethylhydrazine co-treated with Folic Acid] results in decreased expression of TEX2 mRNA (PMID 22206623)
- [1,2-Dimethylhydrazine co-treated with Folic Acid] results in decreased expression of TEX264 mRNA (PMID 22206623)
- [1,2-Dimethylhydrazine co-treated with Folic Acid] results in decreased expression of TEX9 mRNA (PMID 22206623)
- [Methionine deficiency co-treated with Choline deficiency co-treated with Folic Acid deficiency] results in decreased methylation of TFAP2A gene (PMID 20938992)
- [Methionine deficiency co-treated with Choline deficiency co-treated with Folic Acid deficiency] results in decreased methylation of TFAP4 gene (PMID 20938992)
- [1,2-Dimethylhydrazine co-treated with Folic Acid] results in decreased expression of TFB1M mRNA (PMID 22206623)
- [1,2-Dimethylhydrazine co-treated with Folic Acid] results in increased expression of TFB2M mRNA (PMID 22206623)
- [1,2-Dimethylhydrazine co-treated with Folic Acid] results in decreased expression of TFDP1 mRNA (PMID 22206623)
- [Methionine deficiency co-treated with Choline deficiency co-treated with Folic Acid deficiency] results in decreased expression of TFDP2 mRNA (PMID 20938992)
- [Methionine deficiency co-treated with Choline deficiency co-treated with Folic Acid deficiency] results in increased expression of TFEC mRNA (PMID 20938992)
- [Methionine deficiency co-treated with Choline deficiency co-treated with Folic Acid deficiency] results in decreased expression of TFF1 mRNA (PMID 20938992)
- [1,2-Dimethylhydrazine co-treated with Folic Acid] results in decreased expression of TFG mRNA (PMID 22206623)
- [1,2-Dimethylhydrazine co-treated with Folic Acid] results in decreased expression of TFIP11 mRNA (PMID 22206623)
- Folic Acid inhibits the reaction [1,2-Dimethylhydrazine results in increased expression of TFPT mRNA] (PMID 22206623)
- [Methionine deficiency co-treated with Choline deficiency co-treated with Folic Acid deficiency] results in decreased methylation of TFRC gene (PMID 20938992)
- Metformin inhibits the reaction [Folic Acid results in increased expression of TGFB1 mRNA] (PMID 29380373)
- Metformin inhibits the reaction [Folic Acid results in increased expression of TGFB1 protein] (PMID 29380373)
- [Methionine deficiency co-treated with Choline deficiency co-treated with Folic Acid deficiency] results in increased methylation of TGFB1 gene (PMID 20938992)
- [Methionine deficiency co-treated with Choline deficiency co-treated with Folic Acid deficiency] results in increased expression of TGFB1I1 mRNA (PMID 20938992)
- [Methionine deficiency co-treated with Choline deficiency co-treated with Folic Acid deficiency] results in increased expression of TGFB3 mRNA (PMID 20938992)
- [1,2-Dimethylhydrazine co-treated with Folic Acid] results in decreased expression of TGFBI mRNA (PMID 22206623)
- [Methionine deficiency co-treated with Choline deficiency co-treated with Folic Acid deficiency] results in increased expression of TGFBI mRNA (PMID 20938992)
- [1,2-Dimethylhydrazine co-treated with Folic Acid] results in decreased expression of TGFBR2 mRNA (PMID 22206623)
- [Methionine deficiency co-treated with Choline deficiency co-treated with Folic Acid deficiency] results in increased methylation of TGFBR3 gene (PMID 20938992)
- [Methionine deficiency co-treated with Choline deficiency co-treated with Folic Acid deficiency] results in increased expression of TGFBRAP1 mRNA (PMID 20938992)
- [Methionine deficiency co-treated with Choline deficiency co-treated with Folic Acid deficiency] results in decreased methylation of TGIF1 gene (PMID 20938992)
- [Methionine deficiency co-treated with Choline deficiency co-treated with Folic Acid deficiency] results in increased expression of TGIF2 mRNA (PMID 20938992)
- [Methionine deficiency co-treated with Choline deficiency co-treated with Folic Acid deficiency] results in increased methylation of TGIF2 gene (PMID 20938992)
- [1,2-Dimethylhydrazine co-treated with Folic Acid] results in decreased expression of TGM3 mRNA (PMID 22206623)
- [1,2-Dimethylhydrazine co-treated with Folic Acid] results in decreased expression of TGOLN1 mRNA (PMID 22206623)
- [1,2-Dimethylhydrazine co-treated with Folic Acid] results in decreased expression of THAP1 mRNA (PMID 22206623)
- [Methionine deficiency co-treated with Choline deficiency co-treated with Folic Acid deficiency] results in decreased methylation of THAP1 gene (PMID 20938992)
- [1,2-Dimethylhydrazine co-treated with Folic Acid] results in decreased expression of THAP11 mRNA (PMID 22206623)
- [1,2-Dimethylhydrazine co-treated with Folic Acid] results in decreased expression of THAP4 mRNA (PMID 22206623)
- [1,2-Dimethylhydrazine co-treated with Folic Acid] results in decreased expression of THAP7 mRNA (PMID 22206623)
- [1,2-Dimethylhydrazine co-treated with Folic Acid] results in decreased expression of THBD mRNA (PMID 22206623)
- [Methionine deficiency co-treated with Choline deficiency co-treated with Folic Acid deficiency] results in increased expression of THBD mRNA (PMID 20938992)
- [Methionine deficiency co-treated with Choline deficiency co-treated with Folic Acid deficiency] results in increased expression of THBS1 mRNA (PMID 20938992)
- [Methionine deficiency co-treated with Choline deficiency co-treated with Folic Acid deficiency] results in increased expression of THBS2 mRNA (PMID 20938992)
- [Methionine deficiency co-treated with Choline deficiency co-treated with Folic Acid deficiency] results in increased expression of THBS3 mRNA (PMID 20938992)
- [Methionine deficiency co-treated with Choline deficiency co-treated with Folic Acid deficiency] results in decreased methylation of THG1L gene (PMID 20938992)
- [Methionine deficiency co-treated with Choline deficiency co-treated with Folic Acid deficiency] results in decreased methylation of THNSL1 gene (PMID 20938992)
- [1,2-Dimethylhydrazine co-treated with Folic Acid] results in decreased expression of THOC6 mRNA (PMID 22206623)
- Folic Acid inhibits the reaction [1,2-Dimethylhydrazine results in increased expression of THRA mRNA] (PMID 22206623)
- [Methionine deficiency co-treated with Choline deficiency co-treated with Folic Acid deficiency] results in increased methylation of THRAP3 gene (PMID 20938992)
- [Methionine deficiency co-treated with Choline deficiency co-treated with Folic Acid deficiency] results in decreased expression of THRB mRNA (PMID 20938992)
- [Choline deficiency co-treated with Folic Acid deficiency co-treated with Methionine deficiency] results in decreased expression of THRSP mRNA (PMID 29127188)
- [Methionine deficiency co-treated with Choline deficiency co-treated with Folic Acid deficiency] results in decreased expression of THSD1 mRNA (PMID 20938992)
- [Methionine deficiency co-treated with Choline deficiency co-treated with Folic Acid deficiency] results in increased expression of THSD4 mRNA (PMID 20938992)
- [1,2-Dimethylhydrazine co-treated with Folic Acid] results in decreased expression of THTPA mRNA (PMID 22206623)
- [Methionine deficiency co-treated with Choline deficiency co-treated with Folic Acid deficiency] results in decreased expression of THTPA mRNA (PMID 20938992)
- [1,2-Dimethylhydrazine co-treated with Folic Acid] results in increased expression of THY1 mRNA (PMID 22206623)
- [1,2-Dimethylhydrazine co-treated with Folic Acid] results in decreased expression of THYN1 mRNA (PMID 22206623)
- [Methionine deficiency co-treated with Choline deficiency co-treated with Folic Acid deficiency] results in increased methylation of TIAL1 gene (PMID 20938992)
- [1,2-Dimethylhydrazine co-treated with Folic Acid] results in increased expression of TIAM1 mRNA (PMID 22206623)
- [1,2-Dimethylhydrazine co-treated with Folic Acid] results in decreased expression of TIAM2 mRNA (PMID 22206623)
- [1,2-Dimethylhydrazine co-treated with Folic Acid] results in decreased expression of TICAM1 mRNA (PMID 22206623)
- [1,2-Dimethylhydrazine co-treated with Folic Acid] results in decreased expression of TIFA mRNA (PMID 22206623)
- [Methionine deficiency co-treated with Choline deficiency co-treated with Folic Acid deficiency] results in decreased expression of TIGD5 mRNA (PMID 20938992)
- [Methionine deficiency co-treated with Choline deficiency co-treated with Folic Acid deficiency] results in increased methylation of and results in decreased expression of TIGD5 (PMID 20938992)
- [Methionine deficiency co-treated with Choline deficiency co-treated with Folic Acid deficiency] results in increased methylation of TIGD5 gene (PMID 20938992)
- [Methionine deficiency co-treated with Choline deficiency co-treated with Folic Acid deficiency] results in increased methylation of TIMELESS gene (PMID 20938992)
- [1,2-Dimethylhydrazine co-treated with Folic Acid] results in decreased expression of TIMM10 mRNA (PMID 22206623)
- [1,2-Dimethylhydrazine co-treated with Folic Acid] results in decreased expression of TIMM10B mRNA (PMID 22206623)
- [1,2-Dimethylhydrazine co-treated with Folic Acid] results in decreased expression of TIMM13 mRNA (PMID 22206623)
- [1,2-Dimethylhydrazine co-treated with Folic Acid] results in decreased expression of TIMM17A mRNA (PMID 22206623)
- [1,2-Dimethylhydrazine co-treated with Folic Acid] results in decreased expression of TIMM21 mRNA (PMID 22206623)
- [1,2-Dimethylhydrazine co-treated with Folic Acid] results in decreased expression of TIMM23 mRNA (PMID 22206623)
- [1,2-Dimethylhydrazine co-treated with Folic Acid] results in decreased expression of TIMM44 mRNA (PMID 22206623)
- Folic Acid inhibits the reaction [1,2-Dimethylhydrazine results in increased expression of TIMM50 mRNA] (PMID 22206623)
- [1,2-Dimethylhydrazine co-treated with Folic Acid] results in decreased expression of TIMM8A1 mRNA (PMID 22206623)
- [Methionine deficiency co-treated with Choline deficiency co-treated with Folic Acid deficiency] results in increased methylation of TIMM8A1 gene (PMID 20938992)
